Pathway: protein lipoylation via endogenous pathway
Organism: Rickettsia akari (strain Hartford)

Class: Protein modification

Sub-pathway: protein N(6)-(lipoyl)lysine from octanoyl-[acyl-carrier-protein]
Step 1 of 2: Octanoyltransferase, gene lipB (A1C_06785), UniProt A8GQA5, EC 2.3.1.181
  octanoyl-[ACP] + L-lysyl-[protein] = N(6)-octanoyl-L-lysyl-[protein] + holo-[ACP] + H(+) [RHEA:17665]
  Location: Cytoplasm
  Function: Catalyzes the transfer of endogenously produced octanoic acid from octanoyl-acyl-carrier-protein onto the lipoyl domains of lipoate-dependent enzymes. Lipoyl-ACP can also act as a substrate although octanoyl-ACP is likely to be the physiological substrate.
  Evidence for the pathway: by sequence model
Step 2 of 2: Lipoyl synthase, gene lipA (A1C_05775), UniProt A8GPR5, EC 2.8.1.8
  [[Fe-S] cluster scaffold protein carrying a second [4Fe-4S](2+) cluster] + N(6)-octanoyl-L-lysyl-[protein] + 2 oxidized [2Fe-2S]-[ferredoxin] + 2 S-adenosyl-L-methionine + 4 H(+) = [[Fe-S] cluster scaffold protein] + N(6)-[(R)-dihydrolipoyl]-L-lysyl-[protein] + 4 Fe(3+) + 2 hydrogen sulfide + 2 5'-deoxyadenosine + 2 L-methionine + 2 reduced [2Fe-2S]-[ferredoxin] [RHEA:16585]
  Cofactors: [4Fe-4S] cluster
  Location: Cytoplasm
  Evidence for the pathway: by sequence model
